alkylpyrone-407, alkylpyrone-393 biosynthetic gene cluster from Cystobacterineae bacterium (MIBiG BGC0001964)

Organism: Cystobacterineae bacterium (NCBI taxon 1934914)
Biosynthetic class: PKS
Locus: MH908886.1
Annotation: completeness unknown, quality questionable.

Compounds
alkylpyrone-407
alkylpyrone-393

Genes, in cluster order
AYM52838.1 (138 aa, + strand): hypothetical protein
AYM52839.1 (219 aa, - strand): hypothetical protein
AYM52840.1 (733 aa, + strand): sensor protein. predicted role: regulatory
AYM52841.1 (184 aa, - strand): 2'-5' RNA ligase
AYM52842.1 (180 aa, - strand): membrane-bound metal-dependent hydrolase
AYM52843.1 (413 aa, + strand): adenylate cyclase 1
AYM52844.1 (477 aa, - strand): prolyl-tRNA synthetase. predicted role: other
AYM52845.1 (231 aa, + strand): hypothetical protein
AYM52846.1 (209 aa, + strand): hypothetical protein
AYM52847.1 (291 aa, + strand): endonuclease/exonuclease/phosphatase family protein
AYM52848.1 (184 aa, - strand): hypothetical protein
AYM52849.1 (190 aa, + strand): hypothetical protein
AYM52850.1 (197 aa, - strand): MarR family transcriptional regulator. predicted role: regulatory
AYM52851.1 (271 aa, + strand): molybdenum ABC transporter periplasmic molybdate-binding protein
AYM52852.1 (231 aa, + strand): molybdate ABC transporter permease. predicted role: transport
AYM52853.1 (355 aa, + strand): molybdate ABC transporter ATP-binding protein. predicted role: transport
AYM52854.1 (220 aa, - strand): pentapeptide repeat-containing protein. predicted role: other
AYM52855.1 (806 aa, - strand): isoamylase. predicted role: biosynthetic, additional; domains CBM_48, Alpha-amylase
AYM52856.1 (162 aa, - strand): 3-demethylubiquinone-9 3-methyltransferase
AYM52857.1 (102 aa, + strand): hypothetical protein
AYM52858.1 (362 aa, + strand): chalcone/stilbene synthase family protein. predicted role: biosynthetic; domains Chal_sti_synt_N
AYM52859.1 (191 aa, + strand): hypothetical protein. predicted role: biosynthetic, additional
AYM52860.1 (91 aa, + strand): acyl carrier protein. predicted role: biosynthetic, additional; domain order PP-binding
AYM52861.1 (584 aa, + strand): AMP-binding protein. predicted role: biosynthetic, additional; domain order CAL_domain
AYM52862.1 (365 aa, + strand): monooxygenase FAD-binding protein. predicted role: biosynthetic, additional; domains DAO
AYM52863.1 (209 aa, + strand): hypothetical protein
AYM52864.1 (491 aa, + strand): DNA/RNA non-specific endonuclease
AYM52865.1 (108 aa, - strand): transcriptional regulator protein. predicted role: regulatory
AYM52866.1 (331 aa, + strand): hypothetical protein. predicted role: biosynthetic, additional; domain order PKS_ER
AYM52867.1 (166 aa, - strand): hypothetical protein
AYM52868.1 (236 aa, - strand): NIPSNAP family containing protein
AYM52869.1 (504 aa, + strand): hypothetical protein. predicted role: biosynthetic, additional; domain order Aminotran_1_2
AYM52870.1 (125 aa, + strand): transcriptional regulator ArsR family. predicted role: regulatory
AYM52871.1 (154 aa, + strand): hypothetical protein. domain order Polyketide_cyc2
AYM52872.1 (161 aa, + strand): hypothetical protein
AYM52873.1 (356 aa, + strand): hypothetical protein
AYM52874.1 (192 aa, - strand): hypothetical protein
AYM52875.1 (346 aa, - strand): methyltransferase type 12. predicted role: biosynthetic, additional
AYM52876.1 (439 aa, + strand): response regulator. predicted role: regulatory
AYM52877.1 (213 aa, - strand): hypothetical protein
AYM52878.1 (160 aa, + strand): hypothetical protein
AYM52879.1 (201 aa, + strand): ahpC/TSA family protein. predicted role: biosynthetic, additional
AYM52880.1 (171 aa, + strand): lipoprotein
AYM52881.1 (80 aa, + strand): hypothetical protein

References: PMID 30506464